A model of Hip1's role in lung branching morphogenesis
Feedback control of mammalian Hedgehog signaling by the Hedgehog-binding protein, Hip1, modulates Fgf signaling during branching morphogenesis of the lung. Pao-Tien Chuang, et al. Genes Dev. 2003 Feb 1;17(3):342-347. PMC195990, F5

A model of Hip1's role in lung branching morphogenesis. During lung branching morphogenesis, the two primary buds initially elongate and later bulge to generate the secondary buds. Localized Fgf10 (green) expression in the distal mesenchyme induces primary bud formation. The mechanisms by which Fgf10 expression is initiated and localized are not clear. Shh (blue) is expressed in the epithelium and is up-regulated at the distal tips of the primary buds. In this model, in the wild-type lung, secondary bud formation is also induced by localized Fgf10 expression in the mesenchyme corresponding to the future sites of secondary bud formation. It is likely that similar mechanisms (indicated by a question mark in the diagram) are used to localize Fgf10 to these sites. Epithelial expression of Hh may help restrict Fgf10 expression to the sites of secondary bud formation by inhibiting Fgf10 expression. The Hh pathway transcriptionally activates Hip1 (gray) and Ptch1 (not shown), antagonists of Hh signaling, to down-regulate the Hh pathway at the sites of bud formation. As a result, the signals that activate Fgf10 expression overcome the mild inhibition (broken line), if any, by Hh signaling. In contrast, in the interbud regions, the Hh pathway effectively inhibits Fgf10 expression. In the Hip1 mutant lung, there is a uniform up-regulation of the Hh pathway along the entire epithelium due to the absence of negative regulation by Hip1. Consequently, high levels of Hh inhibit Fgf10 expression and disrupt secondary bud formation. Thus, Hip1's negative regulation of the Hh pathway is necessary to ensure proper secondary bud formation.

Automatic matches of the figure's words to Homo sapiens gene names (unchecked): SHH, HIP1, FGF10
